Set: BREAKFIELD_PREDICTED_ATH-MIR169E
Species: Arabidopsis thaliana
Database: PlantGSEA
Description: Predicted targets of ath-miR169e according to Breakfield et al., Genome Research 2011.
Collection: other

Genes (11):
- NF-YA2 (nuclear factor Y, subunit A2)
- NF-YA5 (nuclear factor Y, subunit A5)
- NF-YA9 (nuclear factor Y, subunit A9)
- NF-YA3 (nuclear factor Y, subunit A3)
- NF-YA10 (nuclear factor Y, subunit A10)
- NF-YA8 (nuclear factor Y, subunit A8)
- AT5G42120 (Concanavalin A-like lectin protein kinase family protein)
- MIR169a (ncRNA)
- JAZ4 (jasmonate-zim-domain protein 4)
- NF-YA1 (nuclear factor Y, subunit A1)
- AT4G35080 (high-affinity nickel-transport family protein)
